Reaction: adenylyl selenate (MNXM1103323) + diphosphate (MNXM11) = 3 H(+) (MNXM1) + selenate (MNXM2282) + ATP (MNXM3)
Mass and charge balanced.
Compounds:
- adenylyl selenate (MNXM1103323; chebi:2485), C10H14N5O10PSe, charge 0, SMILES NC1=NC=NC2=C1N=CN2[C@@H]1O[C@H](COP(=O)(O)O[Se](=O)(=O)O)[C@@H](O)[C@H]1O
- diphosphate (MNXM11; chebi:33019), HO7P2, charge -3, SMILES [H]OP(=O)([O-])OP(=O)([O-])[O-]
- H(+) (MNXM1; mnx:PROTON), H, charge 1, SMILES [H+]
- selenate (MNXM2282; chebi:15075), O4Se, charge -2, SMILES O=[Se](=O)([O-])[O-]
- ATP (MNXM3; chebi:30616), C10H12N5O13P3, charge -4, SMILES NC1=NC=NC2=C1N=CN2[C@@H]1O[C@H](COP(=O)([O-])OP(=O)([O-])OP(=O)([O-])[O-])[C@@H](O)[C@H]1O

The same reaction in each source database:
- BiGG: Diphosphate + Adenylylselenate = ATP C10H12N5O13P3 + H+ + Selenate
- KEGG: ATP + Selenate <=> Diphosphate + Adenylylselenate
- MetaCyc: selenate + ATP + H+ => adenosine 5'-phosphoselenate + diphosphate
- SABIO-RK: ATP + Selenate = Diphosphate + Adenosine-5'-phosphoselenate
- ModelSEED: ATP + Selenate = PPi + Adenylylselenate
- VMH: h + ATP + selenate => Diphosphate + Adenylylselenate

Names: Selenate adenylyltransferase; ATP:selenate adenylyltransferase; R04929; RXN-12720.d; sulfate adenylyltransferase
EC numbers: 2.7.7.4 (sulfate adenylyltransferase)
Source identifiers: BiGG SELADT, KEGG R04929, MetaCyc RXN-12720, SABIO-RK 4567, ModelSEED rxn03373, ModelSEED rxn23129, VMH SELADT
MetaNetX MNXR188836
